Candidate Homo sapiens genes, from OCR of the figure and alias matching: GFRA1, MAPK10, MAPK12, PRKCD, PRKCZ, MAPK13, PRKCB, PIK3CB, HRAS, NCAM1, PIK3CA, MAPK14, MAPK1, KRAS, MAPK11, MAPK9, PRKCI, MAPK8, PIK3CD, AKT2, AKT3, PRKCH, PIK3R6, PIK3CG, CDK5, CUX1, FYN, PTK2, PRKCQ, NRAS, PIK3R5, PRKCG, PRKCE, MAPK3, PIK3R3, AKT1, PLCG2, CA2, PIK3R4, PLCG1, PRKCA, PRKD3

Caption: Schematic presentation of regulatory mechanisms of GFL-GFRA1 signaling. (A) RET is recruited to the lipid microdomain (or lipid rafts) by GPI-anchored GFRA1 (left side, cis-signaling) and by soluble GFRA1 (right side, sGFRA1, trans-signaling) released from plasma membrane. During cis-signaling, GFRA1 is anchored to lipid rafts by GPI, allowing GFLs to bind to GFRA1 to transduce their signals to co-receptor RET which can then activate downstream targets like Src kinase, PLCγ, or PI3K/AKT. Trans-signaling occurs when the GDNF/sGFRA1 complex binds to RET on another peripheral neuron which does not express GFRA1. GDNF/sGFRA1/RET can then transduce their signal to downstream targets such as PI3K/AKT and PLCγ/Cdk5, resulting in neuronal survival and neurite outgrowth; (B) In the absence of GFLs, short-range signaling by homophilic interactions between p140NCAM can be disrupted by the presence of GFRA, resulting in the inhibition of cell adhesion, or extracellular signaling crosstalk (left side). In the presence GFLs, the association of membrane-bound GFRA with p140NCAM results in the activation of the Fyn-FAK-MAPK signaling pathway (right side); (C) Ligand-induced cell adhesion; (D) Recycling of GDNF/GFRA1/RET complex by SorLA. SorLA/GFRA1-mediated GDNF uptake occurs by RET-independent endocytosis. SorLA/GFRA1 complex directs GDNF to lysosome. SorLA/GFRA1-mediated RET endocytosis is independent of GDNF.
Paper: GFRA1: A Novel Molecular Target for the Prevention of Osteosarcoma Chemoresistance. Mihwa Kim, et al. Int J Mol Sci. 2018 Apr;19(4):1078. PMC5979596, F3a
Pathway figure: GFRA1: A Novel Molecular Target for the Prevention of Osteosarcoma Chemoresistance
